10-oxo-(11E)-octadecenoate + NADH + H(+) = 10-oxooctadecanoate + NAD(+)
Rhea reaction RHEA:75739

Participants:
- 10-oxo-(11E)-octadecenoate [10-keto-(11E)-octadecenoate(1−)]: CHEBI:194436; formula C18H31O3, charge -1; SMILES CCCCCC/C=C/C(=O)CCCCCCCCC(=O)[O-]
- NADH [NADH(2−)]: CHEBI:57945; formula C21H27N7O14P2, charge -2; SMILES NC(=O)C1=CN([C@@H]2O[C@H](COP(=O)([O-])OP(=O)([O-])OC[C@H]3O[C@@H](n4cnc5c(N)ncnc54)[C@H](O)[C@@H]3O)[C@@H](O)[C@H]2O)C=CC1
- H(+) [hydron]: CHEBI:15378; formula H, charge 1; SMILES [H+]
- 10-oxooctadecanoate [10-KOMA(1−)]: CHEBI:194437; formula C18H33O3, charge -1; SMILES CCCCCCCCC(=O)CCCCCCCCC(=O)[O-]
- NAD(+) [NAD(1−)]: CHEBI:57540; formula C21H26N7O14P2, charge -1; SMILES NC(=O)c1ccc[n+]([C@@H]2O[C@H](COP(=O)([O-])OP(=O)([O-])OC[C@H]3O[C@@H](n4cnc5c(N)ncnc54)[C@H](O)[C@@H]3O)[C@@H](O)[C@H]2O)c1
Reaction SMILES (left to right): CCCCCC/C=C/C(=O)CCCCCCCCC(=O)[O-].NC(=O)C1=CN([C@@H]2O[C@H](COP(=O)([O-])OP(=O)([O-])OC[C@H]3O[C@@H](N4C=NC5=C4N=CN=C5N)[C@H](O)[C@@H]3O)[C@@H](O)[C@H]2O)C=CC1.[H+]>>CCCCCCCCC(=O)CCCCCCCCC(=O)[O-].NC(=O)C1=CC=C[N+]([C@@H]2O[C@H](COP(=O)([O-])OP(=O)([O-])OC[C@H]3O[C@@H](N4C=NC5=C4N=CN=C5N)[C@H](O)[C@@H]3O)[C@@H](O)[C@H]2O)=C1
Status: approved, chemically balanced.

Enzymes curated in Swiss-Prot (1 proteins, 1 organisms):
- Lactiplantibacillus plantarum (Lactobacillus plantarum): cla-er, CLA biosynthesis enone reductase (P0DX42; physiological direction left-to-right; experimental; PMID:24127592, PMID:25702712)

Literature: PMID:24127592
